Ortholog: tumor protein p53-inducible nuclear protein 2
KEGG ortholog K21247
Symbol: TP53INP2

## Pathways
  Autophagy - animal (map04140)

## Genes in model organisms
  Homo sapiens (human): TP53INP2
  Mus musculus (house mouse): Trp53inp2
  Drosophila melanogaster (fruit fly): TP53INP
  Rattus norvegicus (rat): Tp53inp2
  Danio rerio (zebrafish): tp53inp2b

## References
  Nowak J et al. The TP53INP2 protein is required for autophagy in mammalian cells. Mol Biol Cell 20:870-81 (2009) doi:10.1091/mbc.E08-07-0671
